Candidate Homo sapiens genes, from OCR of the figure and alias matching: FADD, BID, CASP4, CASP14, CASP9, CASP3, CASP12, CASP6, CASP10, CASP2, TNFSF10, CASP7, APAF1, CASP8, CASP1, BCL2, CASP5

Caption: Apoptosis: the 'extrinsic' and 'intrinsic' pathways to caspase activation. Two major apoptotic pathways are illustrated: one activated via death receptor activation ('extrinsic') and the other by stress-inducing stimuli ('intrinsic'). Triggering of cell surface death receptors of the tumour necrosis factor (TNF) receptor superfamily, including CD95 and TNF-related apoptosis-inducing ligand (TRAIL)-R1/-R2, results in rapid activation of the initiator caspase 8 after its recruitment to a trimerized receptor-ligand complex (DISC) through the adaptor molecule Fas-associated death domain protein (FADD). In the intrinsic pathway, stress-induced apoptosis results in perturbation of mitochondria and the ensuing release of proteins, such as cytochrome c, from the inter-mitochondrial membrane space. The release of cytochrome c, from mitochondria is regulated in part by Bcl2 family members, with anti-apoptotic (Bcl2/ Bcl-XL/Mcl1) and pro-apoptotic (Bax, Bak and tBid) members inhibiting or promoting the release, respectively. Once released, cytochrome c binds to apoptotic protease-activating factor 1 (Apaf1), which results in formation of the Apaf1–caspase 9 apoptosome complex and activation of the initiator caspase 9. The activated initiator caspases 8 and 9 then activate the effector caspases 3, 6 and 7, which are responsible for the cleavage of important cellular substrates resulting in the classical biochemical and morphological changes associated with the apoptotic phenotype (reviewed in ; ).
Paper: Apoptosis and disease: a life or death decision. Marion MacFarlane, et al. EMBO Rep. 2004 Jul;5(7):674-678. PMC1299101, F1
Pathway figure: Apoptosis: the 'extrinsic' and 'intrinsic' pathways to caspase activation
